NUP43: pathway-derived functional interactions
Reactome functional interaction network. Organism: Homo sapiens.

- NUP43 acts on [activation, catalysis, same complex, shared input] KPNB1, RAN.
- NUP43 acts on [activation, catalysis] KPNA1.
- NUP43 acts on [activation, same complex, shared input] ALYREF, CASC3, EIF4A3, MAGOH, MAGOHB, NCBP1, NCBP2, NXF1, NXF2, NXT1, POLDIP3, RBM8A, RNPS1, SRRM1, UPF3B, XPO1.
- NUP43 acts on [activation, shared input] CDC40, CHTOP, DHX38, SARNP, SLU7, SRSF1, SRSF11, SRSF2, SRSF3, SRSF4, SRSF5, SRSF6, SRSF7, SRSF9, THOC1, THOC2, THOC3, THOC5, THOC6, THOC7, U2AF1, U2AF1L4, U2AF2, ZC3H11A.
- NUP43 acts on [activation] CPSF1, CPSF2, CPSF3, CPSF4, DDX20, EIF4E, FIP1L1, GEMIN2, GEMIN4, GEMIN5, GEMIN6, GEMIN7, GEMIN8, PHAX, SLBP, SMN1, SNRPB, SNRPD1, SNRPD2, SNRPD3, SNRPE, SNRPF, SNRPG, SNUPN, SYMPK, WDR33.
- NUP43 acts on [catalysis, same complex, shared input] AURKB, BIRC5, CDCA8, INCENP, RANBP2.
- NUP43 acts on [catalysis, same complex] UBE2I.
- NUP43 acts on [catalysis, same reaction] KPNA2.
- NUP43 acts on [catalysis] AGO2, GCK, GCKR, HDAC4, HIKESHI, HNRNPC, HSPA1B, IPO8, KPNA3, KPNA4, KPNA5, KPNA7, MDM2, PML, SP100, SUMO1, SUMO2, SUMO3, TOP2A, XPOT.
- NUP43 inhibits (-) [inhibition] IRF3, IRF7.
- NUP43 is acted on by [catalysis, same complex, shared input] PLK1.
- NUP43 is acted on by [catalysis] CCNB1, CCNB2, CDK1, ESPL1, NEK6, NEK9.
- NUP43 is functionally linked, without direction, to [same complex, same reaction, shared input] CDC42, DIAPH2.
- NUP43 is functionally linked, without direction, to [same complex, shared input] AAAS, AHCTF1, B9D2, BANF1, BUB1, BUB1B, BUB3, CDC20, CDCA5, CENPA, CENPC, CENPE, CENPF, CENPH, CENPI, CENPK, CENPL, CENPM, CENPN, CENPO, CENPP, CENPQ, CENPS, CENPT, CENPU, CKAP5, CLASP1, CLASP2, CLIP1, DSN1, DYNC1H1, DYNC1I1, DYNC1I2, DYNC1LI1, DYNC1LI2, DYNLL1, DYNLL2, EML4, ERCC6L, HMGA1, ITGB3BP, KIF18A, KIF2A, KIF2B, KIF2C, KNL1, KNTC1, MAD1L1, MAD2L1, MAPRE1, MIS12, NDC1, NDC80, NDE1, NDEL1, NPM1, NSL1, NUDC, NUF2, NUP107, NUP133, NUP153, NUP155, NUP160, NUP188, NUP205, NUP210, NUP214, NUP35, NUP37, NUP42, NUP50, NUP54, NUP58, NUP62, NUP85, NUP88, NUP93, NUP98, PAFAH1B1, PDS5A, PDS5B, PMF1, POM121, POM121C, PPP1CC, PSIP1, RAD21, RAE1, RANGAP1, RCC2, RPS27, SEC13, SEH1L, SGO1, SGO2, SKA1, SKA2, SMC1A, SMC3, SPC24, SPC25, SPDL1, STAG1, STAG2, TAOK1, TNPO1, TPR, WAPL, ZW10, ZWILCH, ZWINT.
- NUP43 is functionally linked, without direction, to [same reaction] GLE1, PIAS3.
- NUP43 is inhibited by (-) [inhibition] ISG15.